# L-Phenylalanine
KEGG compound C00079
Also called: (S)-alpha-Amino-beta-phenylpropionic acid

## Properties
* Formula: C9H11NO2
* Exact mass: 165.0790
* Mol weight: 165.19

## Reactions
* ATP + L-Phenylalanine + H2O <=> AMP + Diphosphate + D-Phenylalanine (R00686, EC 5.1.1.11)
* L-Phenylalanine + H2O + NAD+ <=> Phenylpyruvate + Ammonia + NADH + H+ (R00688, EC 1.4.1.20)
* L-Phenylalanine + H2O + Oxygen <=> Phenylpyruvate + Ammonia + Hydrogen peroxide (R00689, EC 1.4.3.2)
* L-Phenylalanine + Oxygen <=> 2-Phenylacetamide + CO2 + H2O (R00690, EC 1.13.12.9)
* L-Arogenate <=> L-Phenylalanine + H2O + CO2 (R00691, EC 4.2.1.51, 4.2.1.91)
* L-Phenylalanine + Pyruvate <=> Phenylpyruvate + L-Alanine (R00692, EC 2.6.1.58)
* Acetyl-CoA + L-Phenylalanine <=> CoA + N-Acetyl-L-phenylalanine (R00693, EC 2.3.1.53)
* L-Phenylalanine + 2-Oxoglutarate <=> Phenylpyruvate + L-Glutamate (R00694, EC 2.6.1.1, 2.6.1.5)
* L-Aspartate + Phenylpyruvate <=> Oxaloacetate + L-Phenylalanine (R00695, EC 2.6.1.70)
* L-Phenylalanine <=> trans-Cinnamate + Ammonia (R00697, EC 4.3.1.24, 4.3.1.25)
* L-Phenylalanine + Oxygen <=> 2-Phenylacetamide + CO2 (R00698, EC 1.11.1.21)
* L-Phenylalanine <=> Phenethylamine + CO2 (R00699, EC 4.1.1.28, 4.1.1.53)
* L-Glutamine + Phenylpyruvate <=> 2-Oxoglutaramate + L-Phenylalanine (R01375, EC 2.6.1.64)
* L-Tryptophan + Phenylpyruvate <=> Indolepyruvate + L-Phenylalanine (R01376, EC 2.6.1.28)
* Tetrahydrobiopterin + L-Phenylalanine + Oxygen <=> Dihydrobiopterin + L-Tyrosine + H2O (R01795, EC 1.14.16.1)
* ATP + L-Phenylalanine + tRNA(Phe) <=> AMP + Diphosphate + L-Phenylalanyl-tRNA(Phe) (R03660, EC 6.1.1.20)
* L-Phenylalanine <=> Tropate (R06744)
* L-Phenylalanine + Tetrahydrobiopterin + Oxygen <=> L-Tyrosine + 4a-Hydroxytetrahydrobiopterin (R07211, EC 1.14.16.1)
* L-Phenylalanine <=> Cathinone (R08463)
* L-Phenylalanine + 2 Oxygen + 2 [Reduced NADPH---hemoprotein reductase] <=> (Z)-Phenylacetaldehyde oxime + 2 [Oxidized NADPH---hemoprotein reductase] + CO2 + 3 H2O (R08652, EC 1.14.14.40)
* L-Phenylalanine <=> L-Homophenylalanine (R08690)
* Angiotensin II + H2O <=> Angiotensin (1-7) + L-Phenylalanine (R09535, EC 3.4.17.23)
* L-Phenylalanine + 2 Oxygen + 2 [Reduced NADPH---hemoprotein reductase] <=> (E)-Phenylacetaldoxime + 2 [Oxidized NADPH---hemoprotein reductase] + CO2 + 3 H2O (R09578, EC 1.14.14.40)
* L-Phenylalanine + Oxygen + [Reduced NADPH---hemoprotein reductase] <=> N-Hydroxy-L-phenylalanine + [Oxidized NADPH---hemoprotein reductase] + H2O (R09579, EC 1.14.14.40)
* L-Phenylalanine <=> L-beta-Phenylalanine (R10286, EC 5.4.3.10)
* L-Phenylalanine <=> D-beta-Phenylalanine (R10287, EC 5.4.3.11)
* 2 ATP + S-Adenosyl-L-methionine + Anthranilate + L-Phenylalanine <=> Cyclopeptine + 2 AMP + 2 Diphosphate + S-Adenosyl-L-homocysteine (R10495, EC 6.3.2.40)
* L-Phenylalanine + 2-Oxo acid <=> Phenylpyruvate + L-Amino acid (R10499, EC 2.6.1.-)
* L-Phenylalanine + Tetrahydrobiopterin + Oxygen <=> 3-Hydroxy-L-phenylalanine + 4a-Hydroxytetrahydrobiopterin (R10729, EC 1.14.16.7)
* 3-[(1R,2S,5R,6S)-5-Hydroxy-7-oxabicyclo[4.1.0]heptan-2-yl]-2-oxopropanoate + L-Phenylalanine <=> L-Dihydroanticapsin + Phenylpyruvate (R11068)
* L-Phenylalanine + Oxygen + H2O <=> Phenylacetaldehyde + CO2 + Ammonia + Hydrogen peroxide (R11918, EC 4.1.1.109)
* L-Tryptophan + L-Phenylalanine <=> Cyclo(L-Trp-L-Phe) (R12413, EC 6.3.2.-)
* L-Phenylalanine + Tetrahydropteridine + Oxygen <=> L-Tyrosine + 4a-Hydroxy-5,6,7,8-tetrahydropteridine (R12540, EC 1.14.16.1)
* L-Phenylalanine + Tetrahydropteridine + Oxygen <=> 3-Hydroxy-L-phenylalanine + 4a-Hydroxy-5,6,7,8-tetrahydropteridine (R12543, EC 1.14.16.7)
* 11-Methyldodecanoyl-[acp] + L-Phenylalanine <=> Acyl-carrier protein + N-(11-Methyldodecanoyl)-L-phenylalanine (R13432, EC 2.3.1.327)

## Pathways
* Phenylalanine metabolism (map00360)
* Phenylalanine, tyrosine and tryptophan biosynthesis (map00400)
* Cyanoamino acid metabolism (map00460)
* D-Amino acid metabolism (map00470)
* Diterpenoid biosynthesis (map00904)
* Phenylpropanoid biosynthesis (map00940)
* Tropane, piperidine and pyridine alkaloid biosynthesis (map00960)
* Glucosinolate biosynthesis (map00966)
* Aminoacyl-tRNA biosynthesis (map00970)
* Biosynthesis of various alkaloids (map00996)
* Biosynthesis of various other secondary metabolites (map00997)
* Biosynthesis of various plant secondary metabolites (map00999)
* Biosynthesis of plant secondary metabolites (map01060)
* Biosynthesis of phenylpropanoids (map01061)
* Biosynthesis of alkaloids derived from shikimate pathway (map01063)
* Biosynthesis of alkaloids derived from ornithine, lysine and nicotinic acid (map01064)
* Biosynthesis of plant hormones (map01070)
* Metabolic pathways (map01100)
* Biosynthesis of secondary metabolites (map01110)
* 2-Oxocarboxylic acid metabolism (map01210)
* Biosynthesis of amino acids (map01230)
* ABC transporters (map02010)
* Protein digestion and absorption (map04974)
* Mineral absorption (map04978)
* Central carbon metabolism in cancer (map05230)

## Modules
* Phenylalanine biosynthesis, chorismate => phenylpyruvate => phenylalanine (M00024)
* Monolignol biosynthesis, phenylalanine/tyrosine => monolignol (M00039)
* Flavanone biosynthesis, phenylalanine => naringenin (M00137)
* Ditryptophenaline biosynthesis, tryptophan + phenylalanine => ditryptophenaline (M00891)
* Phenylalanine biosynthesis, chorismate => arogenate => phenylalanine (M00910)

## Networks
* Phenylalanine and tyrosine metabolism (nt06016)

## Classification
* Compounds with biological roles > Peptides > Amino acids > Common amino acids

## Comment
* Same as: D00021

## Cross-references
* CAS: 63-91-2
* PubChem: 3379
* ChEBI: 17295
* KNApSAcK: C00001386
* PDB-CCD: PHE[PDBj]
* J-GLOBAL: J9.175H
